EC 1.14.11.61: feruloyl-CoA 6-hydroxylase (BRENDA)
Synonyms: CYP98A22, F6'H1, F6'H2_3, F6H1-2, F6H1-3, feruloyl CoA ortho-hydroxylase 1, feruloyl-CoA 6'-hydroxylase 1
MetaCyc pathways: coumarins biosynthesis (engineered); esculetin biosynthesis; scopoletin biosynthesis

Protein in Ruta graveolens: H9LJF9 (bifunctional enzyme, catalyzes the activities of EC 1.14.11.61 and EC 1.14.11.62 with equal activities) [Vialart 2012]
Substrates and products in Ruta graveolens: no substrates: cinnamic acid, caffeic acid, p-coumaric acid, ferulic acid, cinnamoyl-CoA, caffeoyl-CoA [Vialart 2012]; trans-4-coumaroyl-CoA + 2-oxoglutarate + O2 -> 2,4-dihydroxycinnamoyl-CoA + succinate + CO2 [Vialart 2012]; trans-feruloyl-CoA + 2-oxoglutarate + O2 -> trans-6-hydroxyferuloyl-CoA + succinate + CO2 [Vialart 2012]
Inhibitors (-) in Ruta graveolens: psoralen [Vialart 2012]
Ki in Ruta graveolens: 0.122 mM for psoralen (pH 7.2, 30°C) [Vialart 2012]
KM in Ruta graveolens: 0.037 mM for trans-feruloyl-CoA (pH 7.2, 30°C) [Vialart 2012]
kcat/KM in Ruta graveolens: 0.013 mM-1 s-1 for trans-feruloyl-CoA (pH 7.2, 30°C) [Vialart 2012]
Expression in Ruta graveolens: up-regulated (in leaf and petiole, expression is induced by UV light) [Vialart 2012]
Source tissue in Ruta graveolens: leaf (expression is induced by UV light) [Vialart 2012]; petiole (expression is induced by UV light) [Vialart 2012]; root [Vialart 2012]; stem [Vialart 2012]
Cloning in Ruta graveolens: expression in Escherichia coli and Nicotiana benthamiana [Vialart 2012]
Names used in Ruta graveolens: CYP98A22 [Vialart 2012]

Protein in Ipomoea batatas: F6H1-2 (G9M9M1), F6H1-3 (G9M9M2) (F6H1-2 (G9M9M1): isoform F6H1-2; F6H1-3 (G9M9M2): isoform F6H1-3) [Matsumoto 2012]
Substrates and products in Ipomoea batatas: caffeoyl-CoA + 2-oxoglutarate + O2 -> 6'-hydroxycaffeoyl-CoA + succinate + CO2 [Matsumoto 2012]; no substrates: cinnamoyl-CoA and the respective free acids [Matsumoto 2012]; trans-feruloyl-CoA + 2-oxoglutarate + O2 -> trans-6-hydroxyferuloyl-CoA + succinate + CO2 [Matsumoto 2012]
Metals and ions in Ipomoea batatas: Fe2+ (absolutely required) [Matsumoto 2012]
KM in Ipomoea batatas: 0.0092 mM for trans-feruloyl-CoA (pH 6.5, 30°C) [Matsumoto 2012]; 0.0102 mM for trans-feruloyl-CoA (pH 6.5, 30°C) [Matsumoto 2012]
kcat in Ipomoea batatas: 2.68 s-1 for trans-feruloyl-CoA (pH 6.5, 30°C) [Matsumoto 2012]; 2.84 s-1 for trans-feruloyl-CoA (pH 6.5, 30°C) [Matsumoto 2012]
Source tissue in Ipomoea batatas: tuber [Matsumoto 2012]
Subunits in Ipomoea batatas: x * 43000, SDS-PAGE [Matsumoto 2012]
Cloning in Ipomoea batatas: expression in Escherichia coli [Matsumoto 2012]
Names used in Ipomoea batatas: F6H1-2 [Matsumoto 2012]; F6H1-3 [Matsumoto 2012]

Protein in Nicotiana attenuata: A0A089RN78 [Sun 2014, Xu 2019]
Function in Nicotiana attenuata: physiological function (enzyme is involved in scopoletin synthesis. Young leaves Nicotiana attenuata, are more resistant to Alternaria alternata infection than mature leaves, and this is correlated with stronger blue fluorescence emitted by scopoletin and its beta-glycoside form, scopolin. Silencing of F6'H1 reduces scopoletin levels and plant resistance against Alternaria alternata) [Sun 2014]; physiological function (the gene expression level of the feruloyl-CoA 6'-hydroxylase 1 is highly elicited plants after inoculation with Alternaria alternata. Silencing inositol-requiring enzyme IRE1 or transcription factor bZIP60 leads to Nicotiana attenuata plants more susceptible to Alternaria alternata, which are associated with reduced gene expressions of feruloyl-CoA 6'-hydroxylase 1) [Xu 2019]
Expression in Nicotiana attenuata: down-regulated (silencing MYC2, a master regulator of most jasmonic acid responses, reduces Alternaria alternata-induced NaF6'H1 transcripts and scopoletin level) [Sun 2014]; up-regulated (expression is induced by jasmonic acid) [Sun 2014]; down-regulated (the gene expression level of the feruloyl-CoA 6'-hydroxylase 1 is highly elicited plants after inoculation with Alternaria alternata. Silencing inositol-requiring enzyme IRE1 or transcription factor bZIP60 leads to Nicotiana attenuata plants more susceptible to Alternaria alternata, which are associated with reduced gene expressions of feruloyl-CoA 6'-hydroxylase 1) [Xu 2019]
Source tissue in Nicotiana attenuata: leaf [Sun 2014]
Names used in Nicotiana attenuata: F6'H1 [Sun 2014, Xu 2019]; F6'H2_3 [Sun 2014, Xu 2019]; feruloyl-CoA 6'-hydroxylase 1 [Sun 2014]

Protein in Manihot esculenta: studied in [Bayoumi 2008]; A0A1Z1XG10, A0A1Z1XG12, A0A1Z1XG14 (A0A1Z1XG10: isoform F6'H3; A0A1Z1XG12: isoform F6'H1; A0A1Z1XG14: isoform F6'H2) [Liu 2017]
Function in Manihot esculenta: physiological function (biosynthetic steps of scopoletin synthesis in roots suffering from post-harvest physiological deterioration, when secondary metabolites accumulate. Amongst these are hydroxycoumarins which play roles in plant defence and have pharmacological activities) [Bayoumi 2008]; physiological function (transgenic lines for cassava genes, F6'H1, F6'H2, and F6'H3 are able to complement homozygous Arabidopsis T-DNA insertion mutants and accumulate high levels of scopoletin in their roots) [Liu 2017]
Source tissue in Manihot esculenta: root [Bayoumi 2008]; root (storage root) [Liu 2017]
Application in Manihot esculenta: agriculture (four of the seven feruloyl CoA 6'-hydroxylase genes are expressed in the storage root. A RNA interference construct, designed to a highly conserved region of these genes, significantly reduces feruloyl CoA 6'-hydroxylase gene expression, scopoletin accumulation and rapid post-harvest physiological deterioration development) [Liu 2017]
Names used in Manihot esculenta: F6'H1 [Liu 2017]; F6'H2 [Liu 2017]; F6'H3 [Liu 2017]

Protein in Arabidopsis thaliana: F6'H1 (Q9LHN8) [Kai 2008, Sun 2015]
Natural substrates and products in Arabidopsis thaliana: trace reactions with p-coumaroyl CoA, no substrate: ferulic acid, feruloylquinic acid, caffeic acid, caffeoyl CoA, p-coumaric acid, cinnamic acid, cinnamoyl CoA, benzoyl CoA [Kai 2008]; trans-feruloyl-CoA + 2-oxoglutarate + O2 -> trans-6-hydroxyferuloyl-CoA + succinate + CO2 [Kai 2008]
KM in Arabidopsis thaliana: 0.036 mM for trans-feruloyl-CoA (30°C, pH 6.5) [Kai 2008]
kcat in Arabidopsis thaliana: 11 s-1 for trans-feruloyl-CoA (30°C, pH 6.5) [Kai 2008]
Function in Arabidopsis thaliana: physiological function (T-DNA insertion mutants of F6'H1 show severe reductions in scopoletin and scopolin levels in the roots. The pattern of F6'H1 expression is consistent with the patterns of scopoletin and scopolin accumulation) [Kai 2008]
Source tissue in Arabidopsis thaliana: root [Kai 2008]
pH optimum in Arabidopsis thaliana: 6.5 [Kai 2008]
Crystal structure in Arabidopsis thaliana: structure of apo enzyme, space group C2, with unit-cell parameters a 193.22 A, b 54.55 A, c 78.82 A and gamma 111.5° [Sun 2015]
Names used in Arabidopsis thaliana: feruloyl CoA ortho-hydroxylase 1 [Kai 2008]

References:
[Sun 2014] Sun, H.; Wang, L.; Zhang, B.; Ma, J.; Hettenhausen, C.; Cao, G.; Sun, G.; Wu, J.; Wu, J. Scopoletin is a phytoalexin against Alternaria alternata in wild tobacco dependent on jasmonate signalling (2014), J. Exp. Bot., 65, 4305-4315 .
[Bayoumi 2008] Bayoumi, S.; Rowan, M.; Blagbrough, I.; Beeching, J. Biosynthesis of scopoletin and scopolin in cassava roots during post-harvest physiological deterioration The E-Z-isomerisation stage (2008), Phytochemistry, 69, 2928-2936 .
[Matsumoto 2012] Matsumoto, S.; Mizutani, M.; Sakata, K.; Shimizu, B. Molecular cloning and functional analysis of the ortho-hydroxylases of p-coumaroyl coenzyme A/feruloyl coenzyme A involved in formation of umbelliferone and scopoletin in sweet potato, Ipomoea batatas (L.) Lam (2012), Phytochemistry, 74, 49-57 .
[Kai 2008] Kai, K.; Mizutani, M.; Kawamura, N.; Yamamoto, R.; Tamai, M.; Yamaguchi, H.; Sakata, K.; Shimizu, B. Scopoletin is biosynthesized via ortho-hydroxylation of feruloyl CoA by a 2-oxoglutarate-dependent dioxygenase in Arabidopsis thaliana (2008), Plant J., 55, 989-999 .
[Vialart 2012] Vialart, G.; Hehn, A.; Olry, A.; Ito, K.; Krieger, C.; Larbat, R.; Paris, C.; Shimizu, B.; Sugimoto, Y.; Mizutani, M.; Bourgaud, F. A 2-oxoglutarate-dependent dioxygenase from Ruta graveolens L. Exhibits p-coumaroyl CoA 2-hydroxylase activity (C2H) A missing step in the synthesis of umbelliferone in plants (2012), Plant J., 70, 460-470 .
[Sun 2015] Sun, X.; Zhou, D.; Kandavelu, P.; Zhang, H.; Yuan, Q.; Wang, B.; Rose, J.; Yan, Y. Structural insights into substrate specificity of feruloyl-CoA 6-hydroxylase from Arabidopsis thaliana (2015), Sci. Rep., 5, 10355 .
[Xu 2019] Xu, Z.; Song, N.; Ma, L.; Wu, J. IRE1-bZIP60 pathway is required for Nicotiana attenuata resistance to fungal pathogen Alternaria alternata (2019), Front. Plant Sci., 10, 263 .
[Liu 2017] Liu, S.; Zainuddin, I.; Vanderschuren, H.; Doughty, J.; Beeching, J. RNAi inhibition of feruloyl CoA 6'-hydroxylase reduces scopoletin biosynthesis and post-harvest physiological deterioration in cassava (Manihot esculenta Crantz) storage roots (2017), Plant Mol. Biol., 94, 185-195 .